Picolinic acid (cpd07053) in ModelSEED biochemistry

formula C6H4NO2, charge -1, mass 122.0; SMILES O=C([O-])c1ccccn1; InChIKey SIOXPEMLGUPBBT-UHFFFAOYSA-M

Synonyms: 2-Pyridinecarboxylic acid; 2-picolinate; 2-picolinic acid; 2-pyridine carboxylic acid; 2-pyridinecarboxylate; picolinate; pyridine-2-carboxylate

KEGG C10164; MetaCyc PICOLINATE; ChEBI 38184

Formed in:
- 2-Aminomuconate semialdehyde => H2O + H+ + Picolinic acid (rxn21080)
Consumed in:
- ATP + NADPH + H+ + Picolinic acid <=> NADP + PPi + AMP + 2-Pyridaldehyde (rxn56624)
- H2O + Picolinic acid + Acceptor <=> Donor-H2 + 6-hydroxypicolinate (rxn60517)